Unsaturated Fatty Acid Biosynthesis

ModelSEED biochemistry holds 217 reactions in this class.

Broader classes: Fatty Acid Biosynthesis; Fatty Acid and Lipid Biosynthesis

Narrower classes: α-Linolenate Biosynthesis; γ-Linolenate Biosynthesis; (5Z)-dodecenoate Biosynthesis; Arachidonate Biosynthesis; Conjugated Fatty Acid Biosynthesis; Docosahexaenoate Biosynthesis; Epoxylated Fatty Acid Biosynthesis; Fatty Acid Containing acetylenic bond Biosynthesis; Icosapentaenoate Biosynthesis; Linoleate Biosynthesis; Oleate Biosynthesis; Palmitoleate Biosynthesis; Polyunsaturated Fatty Acid Biosynthesis; Vernolate Biosynthesis

Pathways whose reactions all fall in this class (58):
- α-eleostearate biosynthesis (2 reactions)
- α-linolenate biosynthesis I (plants and red algae) (3 reactions)
- α-linolenate biosynthesis II (cyanobacteria) (1 reactions)
- γ-linolenate biosynthesis I (plants) (2 reactions)
- γ-linolenate biosynthesis II (animals) (3 reactions)
- γ-linolenate biosynthesis III (cyanobacteria) (1 reactions)
- (4Z,7Z,10Z,13Z,16Z)-docosa-4,7,10,13,16-pentaenoate biosynthesis II (4-desaturase) (5 reactions)
- (4Z,7Z,10Z,13Z,16Z)-docosapentaenoate biosynthesis (6-desaturase) (13 reactions)
- (5Z)-dodecenoate biosynthesis I (7 reactions)
- (5Z)-dodecenoate biosynthesis II (7 reactions)
- (5Z)-icosenoate biosynthesis (2 reactions)
- (7Z,10Z,13Z)-hexadecatrienoate biosynthesis (3 reactions)
- 10,13-epoxy-11-methyl-octadecadienoate biosynthesis (2 reactions)
- 5-hexynoate biosynthesis (3 reactions)
- arachidonate biosynthesis I (6-desaturase, lower eukaryotes) (14 reactions)
- arachidonate biosynthesis II (bacteria) (1 reactions)
- arachidonate biosynthesis III (6-desaturase, mammals) (12 reactions)
- arachidonate biosynthesis IV (8-detaturase, lower eukaryotes) (8 reactions)
- arachidonate biosynthesis V (8-detaturase, mammals) (6 reactions)
- calendate biosynthesis (2 reactions)
- cis-vaccenate biosynthesis (6 reactions)
- crepenynate biosynthesis (4 reactions)
- dicranin biosynthesis (8 reactions)
- dimorphecolate biosynthesis (6 reactions)
- docosahexaenoate biosynthesis I (lower eukaryotes) (8 reactions)
- docosahexaenoate biosynthesis II (bacteria) (1 reactions)
- docosahexaenoate biosynthesis III (6-desaturase, mammals) (14 reactions)
- docosahexaenoate biosynthesis IV (4-desaturase, mammals) (6 reactions)
- gondoate biosynthesis (anaerobic) (4 reactions)
- icosapentaenoate biosynthesis I (lower eukaryotes) (10 reactions)
- icosapentaenoate biosynthesis II (6-desaturase, mammals) (7 reactions)
- icosapentaenoate biosynthesis III (8-desaturase, mammals) (10 reactions)
- icosapentaenoate biosynthesis IV (bacteria) (1 reactions)
- icosapentaenoate biosynthesis V (8-desaturase, lower eukaryotes) (11 reactions)
- icosapentaenoate biosynthesis VI (fungi) (2 reactions)
- juniperonate biosynthesis (9 reactions)
- linoleate biosynthesis I (plants) (6 reactions)
- linoleate biosynthesis II (animals) (3 reactions)
- linoleate biosynthesis III (cyanobacteria) (1 reactions)
- oleate biosynthesis I (plants) (4 reactions)
- oleate biosynthesis II (animals and fungi) (2 reactions)
- oleate biosynthesis III (cyanobacteria) (3 reactions)
- oleate biosynthesis IV (anaerobic) (14 reactions)
- palmitoleate biosynthesis I (from (5Z)-dodec-5-enoate) (12 reactions)
- palmitoleate biosynthesis II (plants and bacteria) (3 reactions)
- palmitoleate biosynthesis III (cyanobacteria) (2 reactions)
- petroselinate biosynthesis (7 reactions)
- pinolenate and coniferonate biosynthesis (2 reactions)
- punicate biosynthesis (2 reactions)
- ricinoleate biosynthesis (4 reactions)
- sapienate biosynthesis (2 reactions)
- sciadonate biosynthesis (6 reactions)
- stearidonate biosynthesis (cyanobacteria) (1 reactions)
- superpathway of stearidonate biosynthesis (cyanobacteria) (6 reactions)
- superpathway of unsaturated fatty acids biosynthesis (E. coli) (25 reactions)
- vernolate biosynthesis I (5 reactions)
- vernolate biosynthesis II (2 reactions)
- vernolate biosynthesis III (3 reactions)